The Architecture of the TIR Domain Signalosome in the Toll-like Receptor-4 Signaling Pathway
The Architecture of the TIR Domain Signalosome in the Toll-like Receptor-4 Signaling Pathway. Emine Guven-Maiorov, et al. Sci Rep. 2015;5:13128. PMC4544004, F8

Green arrows shows that TRIF- and MyD88-dependent paths cannot be activated simultaneously due to shared binding sites on TLR4-dimer or steric hindrance. Blue arrows demonstrate that TRAF6 and TRAF3 bind to overlapping interfaces on MyD88 DD (downstream of endosomal TLRs). Pink arrows shows that IRAK4 and FADD will have steric clash when they bind to MyD88 at the same time. The three branches of TLR pathway, namely pro-inflammatory, interferon and anti-inflammatory, and apoptotic paths are mutually exclusive.

Text mining of the figure suggests these Homo sapiens genes: TLR4, MAL, TRAF3, TRAF6, IRAK4, FADD
